Enzyme: ABC-type teichoic-acid transporter
EC 7.5.2.4
Class: Translocases > Catalysing the translocation of carbohydrates and their derivatives > Linked to the hydrolysis of a nucleoside triphosphate
Systematic name: ATP phosphohydrolase (ABC-type, teichoic-acid-exporting)
Also called: teichoic-acid-transporting ATPase

## Reaction
  ATP + H2O + teichoic acid[side 1] = ADP + phosphate + teichoic acid[side 2]

## Substrates
  ATP; H2O; teichoic acid[side 1]

## Products
  ADP; phosphate; teichoic acid[side 2]

## Comment
  An ATP-binding cassette (ABC) type transporter, characterized by the presence of two similar ATP-binding domains/proteins and two integral membrane domains/proteins. Does not undergo phosphorylation during the transport process. An enzyme found in Gram-positive bacteria that exports teichoic acid.

## Orthologs
  teichoic acid transport system ATP-binding protein (tagH, K09693)

## History
  EC 7.5.2.4 created 2000 as EC 3.6.3.40, transferred 2018 to EC 7.5.2.4

## References
  Fath MJ and Kolter R. ABC transporters: bacterial exporters. Microbiol Rev 57:995-1017 (1993) PMID:8302219
  Lazarevic V and Karamata D. The tagGH operon of Bacillus subtilis 168 encodes a two-component ABC transporter involved in the metabolism of two wall teichoic acids. Mol Microbiol 16:345-55 (1995) PMID:7565096
  Paulsen IT et al. Computer-based analyses of the protein constituents of transport systems catalysing export of complex carbohydrates in bacteria. Microbiology 143 ( Pt 8):2685-99 (1997) PMID:9274022
  Griffiths et al. The Transporter Factsbook, Academic Press, San Diego, 1998
